Reaction: N-acetyldemethylphosphinothricin:L-alanine:L-alanine ligase (AMP-forming)
KEGG reaction R08872

Equation
N-Acetyldemethylphosphinothricin + 2 L-Alanine + 3 ATP + H2O <=> N-Acetyldemethylphosphinothricin tripeptide + 3 AMP + 3 Diphosphate

Compounds
* H2O (C00001, H2O)
* ATP (C00002, C10H16N5O13P3)
* Diphosphate (C00013, H4P2O7)
* AMP (C00020, C10H14N5O7P)
* L-Alanine (C00041, C3H7NO2)
* N-Acetyldemethylphosphinothricin (C17949, C6H12NO5P)
* N-Acetyldemethylphosphinothricin tripeptide (C17950, C12H22N3O7P)

Substrate-product pairs
* L-Alanine / N-Acetyldemethylphosphinothricin tripeptide (RC00064)
* N-Acetyldemethylphosphinothricin / N-Acetyldemethylphosphinothricin tripeptide (RC00141)
* L-Alanine / N-Acetyldemethylphosphinothricin tripeptide (RC01227)

Pathways
* Phosphonate and phosphinate metabolism (map00440)
* Biosynthesis of secondary metabolites (map01110)

Orthologs
* phosphinothricin tripeptide synthetase PhsA (phsA, K12911)
* phosphinothricin tripeptide synthetase phsB (phsB, K12912)
* phosphinothricin tripeptide synthetase PhsC (phsC, K12913)

Comment
* nonribosomal peptide synthetase
